MNXR149339: acyloxyacyl hydrolase

Reaction: 3-(Acyloxy)acyl group of bacterial toxin + 2 H2O = 3-Hydroxyacyl group of bacterial toxin + 2 Fatty acid
Not balanced or not checked.
Compounds:
- 3-(Acyloxy)acyl group of bacterial toxin (MNXM738788; keggC:C11547), C54H89N2O25P2*7, charge -2, SMILES [*]CCCCCCCC(O)CC(=O)N[C@H]1[C@@H](OP(=O)([O-])O)O[C@H](CO[C@@H]2O[C@H](CO[*])[C@@H](OP(=O)([O-])O)[C@H](OC(=O)CC(CCCCCCC[*])OC([*])=O)[C@H]2NC(=O)CC(CCCCCCC[*])OC([*])=O)[C@@H](O)[C@@H]1OC(=O)CC(O)CCCCCCC[*]
- H2O (WATER; mnx:WATER), H2O, charge 0, SMILES [H]O[H]
- 3-Hydroxyacyl group of bacterial toxin (MNXM738798; keggC:C11548), C52H91N2O23P2*5, charge -2, SMILES [*]CCCCCCCC(O)CC(=O)N[C@H]1[C@H](OC[C@H]2O[C@H](OP(=O)([O-])O)[C@H](NC(=O)CC(O)CCCCCCC[*])[C@@H](OC(=O)CC(O)CCCCCCC[*])[C@@H]2O)O[C@H](CO[*])[C@@H](OP(=O)([O-])O)[C@@H]1OC(=O)CC(O)CCCCCCC[*]
- Fatty acid (MNXM739606; keggC:C00162), CHO2*, charge 0, SMILES [*]C(=O)O
EC numbers: 3.1.1.77 (acyloxyacyl hydrolase)

The same reaction in each source database:
- KEGG R05792 (acyloxyacyl hydrolase): 3-(Acyloxy)acyl group of bacterial toxin + 2 H2O <=> 3-Hydroxyacyl group of bacterial toxin + 2 Fatty acid
